Organism: Homo sapiens
Source: CellPhoneDB v5

Ligand -> receptor pairs (+ joins subunits):
- Cholesterol (made or released through DHCR24) -> RORA (ligand-receptor; PMID 12467577)
- Cholesterol (made or released through DHCR24) -> RORC (ligand-receptor)
- Cholesterol (made or released through DHCR7) -> RORA (ligand-receptor; PMID 12467577)
- Cholesterol (made or released through DHCR7) -> RORC (ligand-receptor)
- Desmosterol (made or released through DHCR7) -> NR1H2 (ligand-receptor)
- Desmosterol (made or released through DHCR7) -> NR1H3 (ligand-receptor)

Ligand-side genes: DHCR24 (Delta(24)-sterol reductase); DHCR7 (7-dehydrocholesterol reductase)
Receptor genes: NR1H2 (Oxysterols receptor LXR-beta); NR1H3 (Oxysterols receptor LXR-alpha); RORA (Nuclear receptor ROR-alpha); RORC (Nuclear receptor ROR-gamma)

Signalling family: Signaling by Cholesterol/Desmosterol